Zur - Streptomycetaceae
Streptomycetaceae, RegPrecise 3

Biological process: Zinc homeostasis
Effector: Zinc ion, (Zn2+)
Regulator family: FUR
Regulator type: Transcription factor
Regulation mode: repressor
Genomes: Streptomyces coelicolor A3(2) (16 genes); Streptomyces avermitilis MA-4680 (11 genes); Streptomyces griseus subsp. griseus NBRC 13350 (10 genes); Streptomyces scabiei 87.22 (12 genes)
Most common sites: TGTTGACAACGGTTTCCATAT, TGTTGAAAATGAGTGTCATGA, ACATGAACATCGTTTTCATGT, TACTGAAAATGAATTCCATTA, TAATGGAATTCATTTTCAGTA, TGTTGAACATGATTTTCATTG

Regulated gene orthologs, most conserved first:
- znuA (Zinc ABC transporter, periplasmic-binding protein ZnuA): 4 of 4 genomes (SCO2505, SAV_5634, SGR_5019, SCAB_61981)
- znuC (Zinc ABC transporter, ATP-binding protein ZnuC): 4 of 4 genomes (SCO2506, SAV_5633, SGR_5018, SCAB_61971)
- znuB (Zinc ABC transporter, inner membrane permease protein ZnuB): 4 of 4 genomes (SCO2507, SAV_5632, SGR_5017, SCAB_61961)
- zur (Zinc homeostasis transcriptional regulator Zur, Fur family): 4 of 4 genomes (SCO2508, SAV_5631, SGR_5016, SCAB_61951)
- rpmB2 (LSU ribosomal protein L28p): 4 of 4 genomes (SCO3429, SAV_4642, SGR_545, SCAB_40011)
- rpsN2 (SSU ribosomal protein S14p): 4 of 4 genomes (SCO3430, SAV_4641, SGR_544, SCAB_40021)
- rpmG2 (LSU ribosomal protein L33p): 4 of 4 genomes (SCO3428, SAV_4643, SGR_546, SCAB_40001)
- rpmE2 (LSU ribosomal protein L31p): 4 of 4 genomes (SCO3427, SAV_4644, SGR_547, SCAB_39991)
- yciC (Putative metal chaperone, involved in Zn homeostasis, GTPase of COG0523 family): 4 of 4 genomes (SCO3426, SAV_4645, SGR_548, SCAB_39981)
- rpsR2 (SSU ribosomal protein S18p): 4 of 4 genomes (SCO3425, SAV_4646, SGR_549, SCAB_39971)
- SC03431 (possible membrane protein): 3 of 4 genomes (SCO3431, SAV_4640, SCAB_40031)
- rpmF2 (LSU ribosomal protein L32p): 2 of 4 genomes (SCO0436, SCAB_41531)
- znuB2 (Zinc ABC transporter, inner membrane permease protein ZnuB): 1 of 4 genomes (SCO0475)
- SCO0474 (WD40/YVTN repeat-like-containing domain): 1 of 4 genomes (SCO0474)
- znuA2 (Zinc ABC transporter, periplasmic-binding protein ZnuA): 1 of 4 genomes (SCO0473)
- SCO0472 (WD40/YVTN repeat-like-containing domain): 1 of 4 genomes (SCO0472)
